Mutation-inactivated THRB to thyroid hormone signaling pathway
KEGG network element N00800, Homo sapiens
Type: Variant

## Definition
(SLC16A10,SLC16A2) -> T3 // THRB* -- RXR => (MYH6,ATP2A2)

## Steps
Step 1: (SLC16A10,SLC16A2) leads to T3 (Triiodothyronine).
Step 2: T3 has lost its interaction with THRB*.
Step 3: THRB* binds RXR (RXRA, RXRB, RXRG).
Step 4: RXR induces expression of (MYH6,ATP2A2).

## Variants
  7068v1 (THRB*)  THRB mutation

## Metabolites
  Triiodothyronine (C02465)

## Genes
  SLC16A10; solute carrier family 16 member 10 (GeneID 117247)
  SLC16A2; solute carrier family 16 member 2 (GeneID 6567)
  THRB; thyroid hormone receptor beta (GeneID 7068)
  RXRA; retinoid X receptor alpha (GeneID 6256)
  RXRB; retinoid X receptor beta (GeneID 6257)
  RXRG; retinoid X receptor gamma (GeneID 6258)
  MYH6; myosin heavy chain 6 (GeneID 4624)
  ATP2A2; ATPase sarcoplasmic/endoplasmic reticulum Ca2+ transporting 2 (GeneID 488)

## Network maps
  TRH-TSH-TH signaling (nt06322)

## Diseases
  Thyroid hormone resistance syndrome (H00249)

## References
  Jameson JL. Mechanisms by which thyroid hormone receptor mutations cause clinical syndromes of resistance to thyroid hormone. Thyroid 4:485-92 (1994) PMID:7711514
  Dumitrescu AM and Refetoff S. Impaired Sensitivity to Thyroid Hormone: Defects of Transport, Metabolism and Action Endotext (2000)
  Singh BK and Yen PM. A clinician's guide to understanding resistance to thyroid hormone due to receptor mutations in the TRalpha and TRbeta isoforms. Clin Diabetes Endocrinol 3:8 (2017) doi:10.1186/s40842-017-0046-z
  Gloss B et al. Altered cardiac phenotype in transgenic mice carrying the delta337 threonine thyroid hormone receptor beta mutant derived from the S family. Endocrinology 140:897-902 (1999) PMID:9927321
